Arsenic Trioxide (part 14 of 26)
Homo sapiens, Comparative Toxicogenomics Database, MeSH D000077237

- RNF4 protein promotes the reaction [Arsenic Trioxide affects the localization of SUMO2 protein] (PMID 20943951)
- Arsenic Trioxide inhibits the reaction [4-aminophenylarsenoxide binds to RNH1 protein] (PMID 26598702)
- Arsenic Trioxide inhibits the reaction [4-aminophenylarsenoxide binds to RNPEP protein] (PMID 26598702)
- Arsenic Trioxide inhibits the reaction [4-aminophenylarsenoxide binds to ROMO1 protein] (PMID 26598702)
- ICG 001 affects the reaction [RORB protein affects the reaction [Arsenic Trioxide results in decreased expression of SOX2 protein]] (PMID 38797699)
- RORB protein affects the reaction [Arsenic Trioxide affects the expression of WNT1 protein] (PMID 38797699)
- RORB protein affects the reaction [Arsenic Trioxide results in decreased expression of SOX2 protein] (PMID 38797699)
- ROS1 protein affects the susceptibility to Arsenic Trioxide (PMID 29805662)
- Arsenic Trioxide inhibits the reaction [4-aminophenylarsenoxide binds to RP2 protein] (PMID 26598702)
- Arsenic Trioxide inhibits the reaction [4-aminophenylarsenoxide binds to RPF2 protein] (PMID 26598702)
- [Arsenic Trioxide co-treated with VS-5584] results in decreased phosphorylation of RPS6 protein (PMID 29574283)
- Arsenic Trioxide inhibits the reaction [lonidamine results in increased phosphorylation of RPS6 protein] (PMID 21889928)
- Arsenic Trioxide inhibits the reaction [lonidamine results in increased phosphorylation of RPS6KB1 protein] (PMID 21889928)
- Arsenic Trioxide inhibits the reaction [Sorafenib results in increased phosphorylation of RPS6KB1 protein] (PMID 25416439)
- Arsenic Trioxide inhibits the reaction [4-aminophenylarsenoxide binds to RPS6KB2 protein] (PMID 26598702)
- Arsenic Trioxide inhibits the reaction [4-aminophenylarsenoxide binds to RPSA protein] (PMID 26598702)
- [Arsenic Trioxide co-treated with apatinib] results in increased expression of RRAGC mRNA (PMID 39223679)
- Arsenic Trioxide inhibits the reaction [4-aminophenylarsenoxide binds to RRM1 protein] (PMID 26598702)
- Arsenic Trioxide inhibits the reaction [4-aminophenylarsenoxide binds to RUVBL1 protein] (PMID 26598702)
- Arsenic Trioxide inhibits the reaction [4-aminophenylarsenoxide binds to RUVBL2 protein] (PMID 26598702)
- pyrazolanthrone inhibits the reaction [Arsenic Trioxide results in increased phosphorylation of RXRA protein] (PMID 16184197)
- [Tretinoin co-treated with Arsenic Trioxide] results in increased expression of RYR3 protein (PMID 15894607)
- S100A10 protein results in decreased susceptibility to Arsenic Trioxide (PMID 20707922)
- S100A14 protein results in decreased susceptibility to Arsenic Trioxide (PMID 20707922)
- S100A8 protein results in decreased susceptibility to Arsenic Trioxide (PMID 21971985)
- [Tretinoin co-treated with Arsenic Trioxide] results in increased expression of S100A8 mRNA (PMID 15894607)
- [Arsenic Trioxide co-treated with Tretinoin] results in decreased expression of SACS mRNA (PMID 38179723)
- [Tretinoin co-treated with Arsenic Trioxide] results in increased expression of SAT1 mRNA (PMID 15894607)
- Arsenic Trioxide inhibits the reaction [4-aminophenylarsenoxide binds to SAT2 protein] (PMID 26598702)
- SATB1 protein results in decreased susceptibility to Arsenic Trioxide (PMID 25317073)
- Arsenic Trioxide inhibits the reaction [4-aminophenylarsenoxide binds to SBSN protein] (PMID 26598702)
- Arsenic Trioxide inhibits the reaction [4-aminophenylarsenoxide binds to SCARB2 protein] (PMID 26598702)
- Arsenic Trioxide inhibits the reaction [4-aminophenylarsenoxide binds to SCIN protein] (PMID 26598702)
- Arsenic Trioxide inhibits the reaction [4-aminophenylarsenoxide binds to SCLY protein] (PMID 26598702)
- SDC1 protein results in decreased susceptibility to Arsenic Trioxide (PMID 20707922)
- [Arsenic Trioxide co-treated with nilotinib] affects the expression of SEC24B mRNA (PMID 28786057)
- SECISBP2 gene mutant form results in decreased susceptibility to Arsenic Trioxide (PMID 30815697)
- [Tretinoin co-treated with Arsenic Trioxide] results in increased expression of SELPLG mRNA (PMID 15894607)
- [Tetradecanoylphorbol Acetate co-treated with Arsenic Trioxide] results in increased expression of SEM1 mRNA (PMID 18922899)
- Arsenic Trioxide inhibits the reaction [4-aminophenylarsenoxide binds to SENP1 protein] (PMID 26598702)
- SEPHS2 gene mutant form results in decreased susceptibility to Arsenic Trioxide (PMID 30815697)
- SEPSECS gene mutant form results in decreased susceptibility to Arsenic Trioxide (PMID 30815697)
- Arsenic Trioxide inhibits the reaction [4-aminophenylarsenoxide binds to SEPTIN2 protein] (PMID 26598702)
- [Tretinoin co-treated with Arsenic Trioxide] results in increased expression of SERPINB1 mRNA (PMID 15894607)
- SERPINB5 protein results in decreased susceptibility to Arsenic Trioxide (PMID 20707922)
- Arsenic Trioxide inhibits the reaction [TGFB1 protein results in increased expression of SERPINE1 mRNA] (PMID 24762191)
- Acetylcysteine inhibits the reaction [Arsenic Trioxide results in increased expression of SESN2 mRNA] (PMID 29662624)
- Acetylcysteine inhibits the reaction [Arsenic Trioxide results in increased expression of SESN2 protein] (PMID 29662624)
- [pifithrin co-treated with Arsenic Trioxide] results in increased expression of SESN2 mRNA (PMID 35030298)
- SETMAR protein results in increased susceptibility to Arsenic Trioxide (PMID 20707922)
- SFN protein results in decreased susceptibility to Arsenic Trioxide (PMID 20707922)
- SFPQ protein results in increased susceptibility to Arsenic Trioxide (PMID 20707922)
- Arsenic Trioxide inhibits the reaction [4-aminophenylarsenoxide binds to SGTB protein] (PMID 26598702)
- SH2D3A protein results in decreased susceptibility to Arsenic Trioxide (PMID 20707922)
- SH3BGRL protein results in increased susceptibility to Arsenic Trioxide (PMID 20707922)
- [Tretinoin co-treated with Arsenic Trioxide] results in increased expression of SH3BGRL3 mRNA (PMID 15894607)
- Arsenic Trioxide inhibits the reaction [4-aminophenylarsenoxide binds to SH3D19 protein] (PMID 26598702)
- [Tretinoin co-treated with Arsenic Trioxide] results in decreased expression of SH3GL1 mRNA (PMID 15894607)
- Arsenic Trioxide inhibits the reaction [4-aminophenylarsenoxide binds to SH3GL2 protein] (PMID 26598702)
- [Arsenic Trioxide co-treated with Bortezomib] results in decreased expression of SHC1 mRNA (PMID 25913414)
- [Tretinoin co-treated with Arsenic Trioxide] results in increased expression of SIRPA mRNA (PMID 15894607)
- Arsenic Trioxide promotes the reaction [NVP-BKM120 results in decreased expression of SIRT1 mRNA] (PMID 30316766)
- Arsenic Trioxide inhibits the reaction [4-aminophenylarsenoxide binds to SIRT5 protein] (PMID 26598702)
- [Tretinoin co-treated with Arsenic Trioxide] results in increased expression of SLA mRNA (PMID 15894607)
- [Tretinoin co-treated with Arsenic Trioxide] results in increased expression of SLC16A3 mRNA (PMID 15894607)
- [Tretinoin co-treated with Arsenic Trioxide] results in decreased expression of SLC20A1 mRNA (PMID 15894607)
- SLC22A5 protein results in decreased susceptibility to Arsenic Trioxide (PMID 20707922)
- [Tretinoin co-treated with Arsenic Trioxide] results in increased expression of SLC29A1 mRNA (PMID 15894607)
- Arsenic Trioxide promotes the reaction [Ascorbic Acid results in decreased expression of SLC2A1 mRNA] (PMID 38160894)
- Arsenic Trioxide promotes the reaction [Ascorbic Acid results in decreased expression of SLC2A1 protein] (PMID 38160894)
- [Ascorbic Acid co-treated with Arsenic Trioxide] results in decreased expression of SLC2A1 protein (PMID 38160894)
- Ascorbic Acid promotes the reaction [Arsenic Trioxide results in decreased expression of SLC2A1 mRNA] (PMID 38160894)
- Ascorbic Acid promotes the reaction [Arsenic Trioxide results in decreased expression of SLC2A1 protein] (PMID 38160894)
- BAY-876 inhibits the reaction [Arsenic Trioxide affects the localization of SLC2A1 protein] (PMID 35714947)
- SLC2A1 protein results in increased import of Arsenic Trioxide (PMID 17064664)
- [Arsenic Trioxide co-treated with Tretinoin] results in increased expression of SLC2A5 mRNA (PMID 38179723)
- SLC30A1 gene mutant form affects the susceptibility to Arsenic Trioxide (PMID 30815697)
- [Tretinoin co-treated with Arsenic Trioxide] results in increased expression of SLC44A1 mRNA (PMID 15894607)
- Arsenic Trioxide inhibits the reaction [4-aminophenylarsenoxide binds to SLC45A4 protein] (PMID 26598702)
- SLC48A1 protein results in decreased susceptibility to Arsenic Trioxide (PMID 20707922)
- Arsenic Trioxide results in increased stability of and results in increased expression of SLC4A2 protein (PMID 17018029)
- SLC6A2 protein results in decreased susceptibility to Arsenic Trioxide (PMID 20707922)
- SLC7A11 protein results in decreased susceptibility to Arsenic Trioxide (PMID 20707922)
- Arsenic Trioxide inhibits the reaction [TGFB1 protein results in increased phosphorylation of SMAD2 protein] (PMID 24762191, 30317545)
- UBE2I protein affects the reaction [Arsenic Trioxide results in increased expression of SMAD2 mRNA] (PMID 32240679)
- Arsenic Trioxide inhibits the reaction [Hydrogen Peroxide results in increased phosphorylation of SMAD3 protein] (PMID 24762191)
- Arsenic Trioxide inhibits the reaction [TGFB1 protein results in increased phosphorylation of SMAD3 protein] (PMID 24762191, 25196641, 30317545)
- Arsenic Trioxide results in increased expression of and results in increased phosphorylation of SMAD3 protein (PMID 21649584)
- Hydrogen Peroxide inhibits the reaction [Arsenic Trioxide inhibits the reaction [TGFB1 protein results in increased phosphorylation of SMAD3 protein]] (PMID 24762191)
- SMAD3 protein results in decreased susceptibility to Arsenic Trioxide (PMID 20707922)
- SMARCC1 protein results in increased susceptibility to Arsenic Trioxide (PMID 20707922)
- Arsenic Trioxide inhibits the reaction [4-aminophenylarsenoxide binds to SMPDL3A protein] (PMID 26598702)
- Arsenic Trioxide inhibits the reaction [4-aminophenylarsenoxide binds to SMR3A protein] (PMID 26598702)
- [Erlotinib Hydrochloride co-treated with Arsenic Trioxide] results in decreased expression of SNAI1 mRNA (PMID 29274334)
- Gemcitabine promotes the reaction [Arsenic Trioxide results in decreased expression of SNAI1 protein] (PMID 36400307)
- pervanadate inhibits the reaction [Arsenic Trioxide results in decreased expression of SNAI1 protein] (PMID 29409467)
- [Arsenic Trioxide co-treated with apatinib] results in increased expression of SNAI2 mRNA (PMID 39223679)
- Arsenic Trioxide promotes the reaction [Tretinoin results in decreased expression of SNAI2 mRNA] (PMID 30093655)
- [Erlotinib Hydrochloride co-treated with Arsenic Trioxide] results in decreased expression of SNAI2 mRNA (PMID 29274334)
- Tretinoin promotes the reaction [Arsenic Trioxide results in decreased expression of SNAI2 mRNA] (PMID 30093655)
- [Arsenic Trioxide co-treated with Tretinoin] results in decreased expression of SNORD27 mRNA (PMID 38179723)
- [Arsenic Trioxide co-treated with Tretinoin] results in decreased expression of SNORD36A mRNA (PMID 38179723)
- SNRPE protein results in increased susceptibility to Arsenic Trioxide (PMID 20707922)
- Arsenic Trioxide inhibits the reaction [4-aminophenylarsenoxide binds to SNX12 protein] (PMID 26598702)
- [ruxolitinib co-treated with Arsenic Trioxide] results in decreased expression of SOD1 mRNA (PMID 30012499)
- SON protein results in increased susceptibility to Arsenic Trioxide (PMID 20707922)
- [Arsenic Trioxide co-treated with Ascorbic Acid] results in increased expression of SOX13 mRNA (PMID 25555879)
- 4-(4-cyano-2-(2-(4-fluoronaphthalen-1-yl)propionylamino)phenyl)butyric acid inhibits the reaction [Arsenic Trioxide results in increased expression of SOX2 protein] (PMID 29396848)
- [Arsenic Trioxide co-treated with Tretinoin] results in decreased expression of SOX2 protein (PMID 30093655)
- Celecoxib inhibits the reaction [Arsenic Trioxide results in increased expression of SOX2 protein] (PMID 29396848)
- Dinoprostone inhibits the reaction [Celecoxib inhibits the reaction [Arsenic Trioxide results in increased expression of SOX2 protein]] (PMID 29396848)
- Etodolac inhibits the reaction [Arsenic Trioxide results in increased expression of SOX2 protein] (PMID 29396848)
- SOX2 protein affects the reaction [Arsenic Trioxide results in decreased susceptibility to Cisplatin] (PMID 29396848)
- SOX2 protein results in decreased susceptibility to Arsenic Trioxide (PMID 21703238)
- Arsenic Trioxide inhibits the reaction [SP1 protein binds to TERT promoter] (PMID 15761015)
- Arsenic Trioxide inhibits the reaction [SP1 protein results in increased expression of TERT mRNA] (PMID 11714746)
- Arsenic Trioxide promotes the reaction [Tretinoin results in increased expression of SP1 protein] (PMID 26892147)
- Arsenic Trioxide results in increased oxidation of and results in decreased activity of SP1 protein (PMID 15761015)
- Catechin inhibits the reaction [Arsenic Trioxide results in decreased expression of SP1 protein] (PMID 28768059)
- [Tretinoin co-treated with Arsenic Trioxide] results in increased expression of SP110 mRNA (PMID 15894607)
- Arsenic Trioxide inhibits the reaction [4-aminophenylarsenoxide binds to SPACA9 protein] (PMID 26598702)
- SPATA20 protein results in decreased susceptibility to Arsenic Trioxide (PMID 20707922)
- Arsenic Trioxide inhibits the reaction [4-aminophenylarsenoxide binds to SPDYC protein] (PMID 26598702)
- [Tretinoin co-treated with Arsenic Trioxide] results in decreased expression of SPDYE1 mRNA (PMID 15894607)
- Arsenic Trioxide inhibits the reaction [4-aminophenylarsenoxide binds to SPEG protein] (PMID 26598702)
- Arsenic Trioxide inhibits the reaction [4-aminophenylarsenoxide binds to SPINT1 protein] (PMID 26598702)
- [Tretinoin co-treated with Arsenic Trioxide] results in increased expression of SPP1 mRNA (PMID 15894607)
- Arsenic Trioxide inhibits the reaction [4-aminophenylarsenoxide binds to SPR protein] (PMID 26598702)
- SPR protein results in decreased susceptibility to Arsenic Trioxide (PMID 20707922)
- [Tetradecanoylphorbol Acetate co-treated with Arsenic Trioxide] results in increased expression of SPRR2A mRNA (PMID 18922899)
- Arsenic Trioxide inhibits the reaction [4-aminophenylarsenoxide binds to SPRR2G protein] (PMID 26598702)
- Arsenic Trioxide inhibits the reaction [4-aminophenylarsenoxide binds to SPRR3 protein] (PMID 26598702)
- Arsenic Trioxide inhibits the reaction [4-aminophenylarsenoxide binds to SPRYD7 protein] (PMID 26598702)
- 3-methyladenine inhibits the reaction [Arsenic Trioxide results in decreased expression of SQSTM1 protein] (PMID 29307831, 30362509)
- Arsenic Trioxide promotes the reaction [SQSTM1 protein binds to SQSTM1 protein] (PMID 39152142)
- Chloroquine inhibits the reaction [Arsenic Trioxide results in decreased expression of SQSTM1 protein] (PMID 30237538)
- Chloroquine promotes the reaction [Arsenic Trioxide results in increased expression of SQSTM1 protein] (PMID 30338810)
- Palmitic Acid inhibits the reaction [Arsenic Trioxide results in decreased expression of SQSTM1 protein] (PMID 30362509)
- Rosiglitazone inhibits the reaction [Arsenic Trioxide results in decreased expression of SQSTM1 protein] (PMID 30362509)
- SQSTM1 protein results in decreased susceptibility to Arsenic Trioxide (PMID 20707922)
- Taurine inhibits the reaction [Arsenic Trioxide results in decreased expression of SQSTM1 protein] (PMID 30237538, 30362509, 30677399)
- [Tretinoin co-treated with Arsenic Trioxide] results in increased expression of SQSTM1 mRNA (PMID 15894607)
- TRIM44 protein promotes the reaction [Arsenic Trioxide results in increased phosphorylation of SQSTM1 protein] (PMID 39152142)
- Acetylcysteine inhibits the reaction [Arsenic Trioxide results in increased phosphorylation of SRC protein] (PMID 21777978)
- [Arsenic Trioxide co-treated with PD 173074] results in decreased expression of SRC protein (PMID 27794399)
- [Arsenic Trioxide results in increased susceptibility to PD 173074] which results in decreased expression of SRC protein (PMID 27794399)
- benzyloxycarbonylleucyl-leucyl-leucine aldehyde inhibits the reaction [[Arsenic Trioxide co-treated with PD 173074] results in decreased expression of SRC protein] (PMID 27794399)
- PD 173074 promotes the reaction [Arsenic Trioxide results in decreased expression of SRC protein] (PMID 27794399)
- PD 173074 promotes the reaction [Arsenic Trioxide results in decreased expression of SRC protein modified form] (PMID 27794399)
- [PD 173074 results in increased susceptibility to Arsenic Trioxide] which results in decreased expression of SRC protein (PMID 27794399)
- [22-hydroxycholesterol co-treated with Alitretinoin] inhibits the reaction [Arsenic Trioxide results in decreased expression of SREBF1 protein] (PMID 27622732)
- Arsenic Trioxide inhibits the reaction [4-aminophenylarsenoxide binds to SRI protein] (PMID 26598702)
- Ethionamide inhibits the reaction [Arsenic Trioxide results in increased expression of SRXN1 mRNA] (PMID 26708503)
- [Dasatinib co-treated with Arsenic Trioxide] results in decreased expression of STARD4 mRNA (PMID 29266867)
- Arsenic Trioxide results in decreased phosphorylation of and results in decreased activity of STAT1 protein (PMID 17121903)
- Arsenic Trioxide promotes the reaction [Curcumin results in decreased expression of STAT3 protein] (PMID 36352148)
- Arsenic Trioxide results in decreased expression of and results in decreased phosphorylation of STAT3 protein (PMID 23382965, 33634982)
- Arsenic Trioxide results in decreased phosphorylation of and results in decreased activity of STAT3 protein (PMID 17121903)
- pervanadate inhibits the reaction [Arsenic Trioxide results in decreased phosphorylation of STAT3 protein] (PMID 29409467)
- [ruxolitinib co-treated with Arsenic Trioxide] results in decreased phosphorylation of STAT3 protein (PMID 30012499)
- Arsenic Trioxide inhibits the reaction [4-aminophenylarsenoxide binds to STAT4 protein] (PMID 26598702)
- [Arsenic Trioxide co-treated with Cisplatin] results in decreased phosphorylation of STAT5 protein (PMID 29944906)
- Arsenic Trioxide results in decreased phosphorylation of and results in decreased activity of STAT5A protein (PMID 17121903)
- Arsenic Trioxide results in decreased phosphorylation of and results in decreased activity of STAT5B protein (PMID 17121903)
- Arsenic Trioxide inhibits the reaction [4-aminophenylarsenoxide binds to STIP1 protein] (PMID 26598702)
- STK16 protein results in decreased susceptibility to Arsenic Trioxide (PMID 20707922)
- [Tretinoin co-treated with Arsenic Trioxide] results in decreased expression of STK17B mRNA (PMID 15894607)
- [Tretinoin co-treated with Arsenic Trioxide] results in increased expression of STK24 mRNA (PMID 15894607)
- 2-(4-morpholinyl)-8-phenyl-4H-1-benzopyran-4-one promotes the reaction [Arsenic Trioxide results in increased degradation of STMN1 protein] (PMID 20657188)
- Arsenic Trioxide results in decreased expression of and results in increased degradation of STMN1 protein (PMID 20657188)
- STMN1 protein results in decreased susceptibility to Arsenic Trioxide (PMID 20657188)
- STMN1 protein results in increased susceptibility to Arsenic Trioxide (PMID 20707922)
- Arsenic Trioxide inhibits the reaction [4-aminophenylarsenoxide binds to STOML2 protein] (PMID 26598702)
- Arsenic Trioxide inhibits the reaction [4-aminophenylarsenoxide binds to STUB1 protein] (PMID 26598702)
- Arsenic Trioxide promotes the reaction [Tretinoin results in increased expression of SUMO1 mRNA] (PMID 10673743)
- [monomethylarsonous acid co-treated with dimethylarsinous acid co-treated with Arsenic Trioxide] results in increased localization of SUMO1 protein (PMID 29774349)
- UBE2I protein affects the reaction [Arsenic Trioxide results in increased expression of SUMO1 protein] (PMID 32240679)
- 3,3',4,5'-tetrahydroxystilbene inhibits the reaction [Arsenic Trioxide results in increased phosphorylation of SYK protein] (PMID 19925860)
- Arsenic Trioxide inhibits the reaction [4-aminophenylarsenoxide binds to SYNJ2BP protein] (PMID 26598702)
- [Tretinoin co-treated with Arsenic Trioxide] results in increased expression of SYTL1 mRNA (PMID 15894607)
- Arsenic Trioxide inhibits the reaction [4-aminophenylarsenoxide binds to TAGLN protein] (PMID 26598702)
- Diosgenin inhibits the reaction [Arsenic Trioxide results in increased expression of TAGLN protein] (PMID 39059093)
- TBX6 protein results in decreased susceptibility to Arsenic Trioxide (PMID 20707922)
- Arsenic Trioxide inhibits the reaction [4-aminophenylarsenoxide binds to TENT5C protein] (PMID 26598702)
- Arsenic Trioxide inhibits the reaction [4-aminophenylarsenoxide binds to TERF2IP protein] (PMID 26598702)
- [Arsenic Trioxide co-treated with VS-5584] results in decreased expression of TERT mRNA (PMID 29574283)
- Arsenic Trioxide promotes the reaction [Deferoxamine results in decreased expression of TERT mRNA] (PMID 38784214)
- Arsenic Trioxide promotes the reaction [Tretinoin results in decreased activity of TERT protein] (PMID 16107885)
- Arsenic Trioxide promotes the reaction [Tretinoin results in decreased expression of TERT mRNA] (PMID 16107885)
- [Arsenic Trioxide results in increased abundance of Reactive Oxygen Species] which results in decreased expression of TERT mRNA (PMID 18336854)
- [BIBR 1532 co-treated with Arsenic Trioxide] affects the expression of TERT mRNA (PMID 32645343)
- [NVP-BKM120 co-treated with Arsenic Trioxide] results in decreased expression of TERT mRNA (PMID 31539632)
- NVP-BKM120 promotes the reaction [Arsenic Trioxide results in decreased expression of TERT mRNA] (PMID 30316766)
- TERT protein results in decreased susceptibility to [Arsenic Trioxide co-treated with Tretinoin] (PMID 16107885)
- Arsenic Trioxide inhibits the reaction [4-aminophenylarsenoxide binds to TES protein] (PMID 26598702)
- Acetylcysteine inhibits the reaction [Arsenic Trioxide affects the localization of TFEB protein] (PMID 29307831)
- Acetylcysteine inhibits the reaction [Arsenic Trioxide results in increased expression of TFEB mRNA] (PMID 29307831)
- Arsenic Trioxide results in decreased phosphorylation of and affects the localization of TFEB protein (PMID 29307831)
- TFEB protein affects the reaction [Arsenic Trioxide results in increased expression of UVRAG mRNA] (PMID 29307831)
- afimoxifene inhibits the reaction [Arsenic Trioxide results in increased expression of TFF1 mRNA] (PMID 22558281)
- Arsenic Trioxide inhibits the reaction [Estradiol results in increased expression of TFF1] (PMID 12014631)
- Fulvestrant inhibits the reaction [Arsenic Trioxide results in increased expression of TFF1 mRNA] (PMID 22558281)
- S-Adenosylmethionine inhibits the reaction [Arsenic Trioxide results in increased expression of TFF1 mRNA] (PMID 22558281)
- TGFA protein results in decreased susceptibility to Arsenic Trioxide (PMID 20707922)
- UBE2I protein affects the reaction [Arsenic Trioxide results in increased expression of TGFB1 mRNA] (PMID 32240679)
- UBE2I protein affects the reaction [Arsenic Trioxide results in increased expression of TGFB1 protein] (PMID 32240679)
- [Arsenic Trioxide co-treated with apatinib] results in decreased expression of TGFB2 mRNA (PMID 39223679)
- [Arsenic Trioxide co-treated with apatinib] results in decreased expression of TGFB3 mRNA (PMID 39223679)
- [Arsenic Trioxide co-treated with apatinib] results in decreased expression of TGFBR2 mRNA (PMID 39223679)
- 2-(4-morpholinyl)-8-phenyl-4H-1-benzopyran-4-one inhibits the reaction [Arsenic Trioxide results in increased expression of TGIF1 mRNA] (PMID 25791921)
- 2-(4-morpholinyl)-8-phenyl-4H-1-benzopyran-4-one inhibits the reaction [Arsenic Trioxide results in increased expression of TGIF1 protein] (PMID 21649584)
- 4-((3-bromophenyl)amino)-6,7-dimethoxyquinazoline inhibits the reaction [Arsenic Trioxide results in increased expression of TGIF1 mRNA] (PMID 21649584, 25791921)
- 4-((3-bromophenyl)amino)-6,7-dimethoxyquinazoline inhibits the reaction [Arsenic Trioxide results in increased expression of TGIF1 protein] (PMID 21649584)
- Wortmannin inhibits the reaction [Arsenic Trioxide results in increased expression of TGIF1 protein] (PMID 21649584)
- Arsenic Trioxide inhibits the reaction [Doxorubicin results in increased expression of TGM2 mRNA] (PMID 37446117)
- Arsenic Trioxide inhibits the reaction [Doxorubicin results in increased expression of TGM2 protein] (PMID 37446117)
- Arsenic Trioxide inhibits the reaction [Tretinoin results in increased expression of TGM2 mRNA] (PMID 37446117)
- Arsenic Trioxide inhibits the reaction [Tretinoin results in increased expression of TGM2 protein] (PMID 11133770, 37446117, 9450572)
- Arsenic Trioxide inhibits the reaction [Tretinoin results in increased expression of THBD mRNA] (PMID 10803529)
- Arsenic Trioxide inhibits the reaction [Tretinoin results in increased expression of THBD protein] (PMID 10803529)
- [Arsenic Trioxide co-treated with apatinib] results in increased expression of THBS1 mRNA (PMID 39223679)
- Arsenic Trioxide inhibits the reaction [4-aminophenylarsenoxide binds to THOC3 protein] (PMID 26598702)
- Arsenic Trioxide inhibits the reaction [4-aminophenylarsenoxide binds to THOP1 protein] (PMID 26598702)
- Bortezomib promotes the reaction [Arsenic Trioxide results in increased expression of TICAM2 mRNA] (PMID 20471514)
- Arsenic Trioxide inhibits the reaction [4-aminophenylarsenoxide binds to TIGAR protein] (PMID 26598702)
- Acetylcysteine inhibits the reaction [Arsenic Trioxide results in decreased expression of TIMP1 protein] (PMID 36400307)
- Gemcitabine promotes the reaction [Arsenic Trioxide results in decreased expression of TIMP1 protein] (PMID 36400307)
- Arsenic Trioxide inhibits the reaction [4-aminophenylarsenoxide binds to TKT protein] (PMID 26598702)
- [Tretinoin co-treated with Arsenic Trioxide] results in increased expression of TKT mRNA (PMID 15894607)
- Arsenic Trioxide inhibits the reaction [4-aminophenylarsenoxide binds to TLE5 protein] (PMID 26598702)
- Bortezomib inhibits the reaction [Arsenic Trioxide results in decreased expression of TLR2 mRNA] (PMID 20471514)
- TMBIM1 protein results in decreased susceptibility to Arsenic Trioxide (PMID 20707922)
- TMC5 protein results in decreased susceptibility to Arsenic Trioxide (PMID 20707922)
- Arsenic Trioxide inhibits the reaction [4-aminophenylarsenoxide binds to TMEM128 protein] (PMID 26598702)
- Arsenic Trioxide inhibits the reaction [4-aminophenylarsenoxide binds to TMEM130 protein] (PMID 26598702)
- [Tretinoin co-treated with Arsenic Trioxide] results in decreased expression of TMEM243 mRNA (PMID 15894607)
- TMEM59L protein results in decreased susceptibility to Arsenic Trioxide (PMID 20707922)
- [acetyl-11-ketoboswellic acid co-treated with Arsenic Trioxide] results in decreased secretion of TNF protein (PMID 21078271)
- [Arsenic Trioxide co-treated with Bortezomib] results in increased expression of TNF protein (PMID 20471514)
- [Arsenic Trioxide co-treated with TNF protein] results in decreased expression of XIAP protein (PMID 17673311)
- [Arsenic Trioxide co-treated with TNF protein] results in increased expression of TNFRSF1A protein (PMID 17673311)
- Arsenic Trioxide inhibits the reaction [CpG ODN 2216 results in increased expression of TNF protein] (PMID 32642412)
- Lipopolysaccharides promotes the reaction [Arsenic Trioxide results in increased expression of TNF mRNA] (PMID 24140498)
- Lipopolysaccharides promotes the reaction [Arsenic Trioxide results in increased secretion of TNF protein] (PMID 24140498)
- [Bortezomib co-treated with Arsenic Trioxide] results in increased expression of TNFRSF10A protein (PMID 24377552)
- [Arsenic Trioxide co-treated with Buthionine Sulfoximine] results in increased expression of TNFRSF10B protein (PMID 17145888)
- [Arsenic Trioxide co-treated with Curcumin] results in increased expression of TNFRSF10B protein (PMID 27430728)
- [Bortezomib co-treated with Arsenic Trioxide] results in increased expression of TNFRSF10B protein (PMID 24377552)
- Bortezomib promotes the reaction [Arsenic Trioxide results in increased activity of TNFRSF10B] (PMID 20471514)
- pyrazolanthrone inhibits the reaction [[Arsenic Trioxide co-treated with Buthionine Sulfoximine] results in increased expression of TNFRSF10B protein] (PMID 17145888)
- [sanguinarine co-treated with Arsenic Trioxide] results in increased expression of TNFRSF10B mRNA (PMID 24345465)
- [sanguinarine co-treated with Arsenic Trioxide] results in increased expression of TNFRSF10B protein (PMID 24345465)
- TNFRSF10B affects the susceptibility to Arsenic Trioxide (PMID 18172319)
- TP53 protein affects the reaction [Arsenic Trioxide results in increased expression of TNFRSF10B protein] (PMID 12851490)
- [Arsenic Trioxide co-treated with Curcumin] results in increased expression of TNFRSF10C protein (PMID 27430728)
- [Arsenic Trioxide co-treated with Curcumin] results in increased expression of TNFRSF10D protein (PMID 27430728)
- [Arsenic Trioxide co-treated with apatinib] results in increased expression of TNFRSF1A mRNA (PMID 39223679)
- [sanguinarine co-treated with Arsenic Trioxide] results in increased expression of TNFRSF1B mRNA (PMID 24345465)
- [Arsenic Trioxide co-treated with Curcumin] results in increased expression of TNFRSF21 protein (PMID 27430728)
- [Arsenic Trioxide co-treated with Bortezomib] results in increased expression of TNFSF10 mRNA (PMID 20471514)
